# Tyrosine metabolism: reactions of human microbiome metabolites

Source: MiMeDB, the Microbial Metabolites Database

## Reactions (main precursor => main product)
3,4-Dihydroxymandelaldehyde => 3,4-Dihydroxyphenylglycol; type: 3, 4-dihydroxyphenylethyleneglycol:nad+ oxidoreductase; found in 1166 microbes, among them Achromobacter xylosoxidans, Acidaminococcus, Acinetobacter baumannii, Acinetobacter pittii, Acinetobacter haemolyticus, Acinetobacter johnsonii, Acinetobacter lwoffii, Acinetobacter radioresistens, Actinobacillus pleuropneumoniae, Actinomyces naeslundii, Actinomyces oris, Schaalia turicensis, Actinomyces urogenitalis, Aerococcus viridans, Aeromonas caviae, Aeromonas hydrophila, Aeromonas jandaei, Aeromonas media, Aeromonas veronii, Afipia birgiae, Aggregatibacter aphrophilus, Agrobacterium tumefaciens, Alcaligenes faecalis, Alistipes indistinctus, Alistipes onderdonkii, Anaerococcus prevotii, Anaerococcus vaginalis, Aneurinibacillus aneurinilyticus, Arcanobacterium haemolyticum, Arcobacter butzleri, Arthrobacter castelli, Atopobium minutum, Atopobium parvulum, Lancefieldella rimae, Bacillus altitudinis, amyloliquefaciens, Bacillus amyloliquefaciens, Bacillus atrophaeus, Bacillus clausii, Bacillus endophyticus, Cytobacillus firmus, Bacillus flexus, Bacillus fordii, Bacillus halodurans, Bacillus infantis, Bacillus licheniformis, Bacillus megaterium, Bacillus mojavensis, Bacillus nealsonii, Bacillus pumilus, Bacillus sonorensis, Bacillus subtilis, Bacillus thermoamylovorans, Bacillus thuringiensis, Bacillus timonensis, Bacteroides faecis, Bacteroides fluxus, Phocaeicola massiliensis, Bacteroides oleiciplenus, Bacteroides salyersiae, Bacteroides timonensis, Bifidobacterium boum, Bifidobacterium coryneforme, Bifidobacterium catenulatum, Bifidobacterium mongoliense, Bifidobacterium pseudolongum, Bifidobacterium ruminantium, Bifidobacterium scardovii, Bifidobacterium adolescentis, Bifidobacterium thermacidophilum, Bifidobacterium thermophilum, Candidatus Blastococcus massiliensis, Blautia obeum, Blautia wexlerae, Bordetella hinzii, Brachybacterium paraconglomeratum, Brachyspira pilosicoli, Bradyrhizobium elkanii, Bradyrhizobium japonicum, Brevibacillus agri, Brevibacillus borstelensis, Brevibacillus brevis, Brevibacterium casei, Brevibacterium linens, Brevibacterium ravenspurgense, Brevundimonas bacteroides, Brevundimonas diminuta, Brochothrix thermosphacta, Bulleidia extructa, Burkholderia cepacia, Butyricicoccus pullicaecorum, Campylobacter hyointestinalis, Campylobacter lari, Candidatus Nitrososphaera gargensis, Cedecea davisae, Clostridium lentocellum, Cellulosimicrobium cellulans, Cetobacterium somerae, Citrobacter amalonaticus, Citrobacter freundii, Cloacibacillus evryensis, acetobutylicum, beijerinckii, Paraclostridium bifermentans, Clostridium botulinum, Clostridium cadaveris, Clostridium celatum, Ruminiclostridium cellobioparum, Enterocloster citroniae, Hungateiclostridium clariflavum, Enterocloster clostridioformis, Terrisporobacter glycolicus, Hungatella hathewayi, Lacrimispora indolis, Clostridium innocuum, Clostridium methoxybenzovorans, Clostridium paraputrificum, Clostridium perfringens, Clostridium saccharogumia, Clostridium sartagoforme, Paeniclostridium sordellii, Clostridium sporosphaeroides, Clostridium symbiosum, Clostridium tyrobutyricum, Clostridium viride, Collinsella tanakaei, testosteroni, Coprococcus catus, Corynebacterium ammoniagenes, Corynebacterium aurimucosum, Corynebacterium durum, Corynebacterium propinquum, Corynebacterium striatum, Corynebacterium ulcerans, Corynebacterium ureicelerivorans, Cronobacter sakazakii, Curtobacterium flaccumfaciens, Delftia acidovorans, Dermacoccus nishinomiyaensis, Desulfovibrio desulfuricans, Dialister succinatiphilus, Dietzia cinnamea, Dorea formicigenerans, Dyadobacter beijingensis, Dyadobacter fermentans, Dysgonomonas gadei, Eggerthia catenaformis, Eikenella corrodens, Klebsiella aerogenes, Enterobacter asburiae, Enterobacter cloacae, Enterobacter hormaechei, Enterococcus asini, Enterococcus avium, Enterococcus caccae, Enterococcus casseliflavus, Enterococcus cecorum, Enterococcus dispar, Enterococcus durans; source VMH
3,4-Dihydroxybenzeneacetic acid => S-Adenosylhomocysteine; enzyme: catechol-O-methyltransferase; type: 3, 4-dihydroxyphenylacetate:amet o-methyltransferase; found in 1 microbe; source VMH
3,4-Dihydroxyphenylacetaldehyde => 3,4-Dihydroxybenzeneacetic acid; enzyme: aldehyde dehydrogenase 1 family, member A3; type: 3, 4-dihydroxyphenylacetaldehyde:nad+ oxidoreductase; found in 1 microbe; source VMH
3,4-Dihydroxyphenylacetaldehyde => 3,4-Dihydroxybenzeneacetic acid; enzyme: aldehyde dehydrogenase 3 family, member A1; type: 3, 4-dihydroxyphenylacetaldehyde:nadp+ oxidoreductase; found in 1 microbe; source VMH
3,4-Dihydroxymandelaldehyde => 3,4-Dihydroxymandelic acid; enzyme: aldehyde dehydrogenase 1 family, member A3; type: 3, 4-dihydroxymandelaldehyde:nad+ oxidoreductase; found in 1 microbe; source VMH
3,4-Dihydroxymandelaldehyde => 3,4-Dihydroxymandelic acid; enzyme: aldehyde dehydrogenase 3 family, member B1; type: 3, 4-dihydroxymandelaldehyde:nadp+ oxidoreductase; found in 1 microbe; source VMH
4-Hydroxyphenylpyruvic acid => Carbon dioxide; type: 4-hydroxyphenylpyruvate:oxygen oxidoreductase; found in 1166 microbes, among them Achromobacter xylosoxidans, Acinetobacter baumannii, Acinetobacter pittii, Acinetobacter johnsonii, Acinetobacter lwoffii, Acinetobacter radioresistens, Aeromonas caviae, Aeromonas hydrophila, Aeromonas jandaei, Aeromonas media, Aeromonas veronii, Afipia birgiae, Agrobacterium tumefaciens, Alcaligenes faecalis, Aneurinibacillus aneurinilyticus, Arthrobacter castelli, Cytobacillus firmus, Bacillus infantis, Bacillus thuringiensis, Candidatus Blastococcus massiliensis, Bordetella hinzii, Bradyrhizobium elkanii, Bradyrhizobium japonicum, Brevibacillus agri, Brevibacillus borstelensis, Brevibacillus brevis, Brevibacterium linens, Brevundimonas bacteroides, Brevundimonas diminuta, Burkholderia cepacia, testosteroni, Corynebacterium ammoniagenes, Corynebacterium kroppenstedtii5, Cronobacter sakazakii, Delftia acidovorans, Dyadobacter beijingensis, Dyadobacter fermentans, Klebsiella aerogenes, Escherichia albertii, Escherichia fergusonii, Gordonia terrae, Grimontia hollisae, Klebsiella pneumoniae, Klebsiella michiganensis, Kocuria palustris, Kytococcus sedentarius, Mesorhizobium japonicum, Micromonospora aurantiaca, Moraxella catarrhalis, Nevskia ramosa, Ochrobactrum anthropi, Ochrobactrum intermedium, Paenibacillus alvei, Paenibacillus graminis, Pantoea agglomerans, Parabacteroides gordonii, Paracoccus yeei, Propionibacterium acnes, Acidipropionibacterium jensenii, Pseudomonas aeruginosa, Pseudomonas alcaliphila, Pseudomonas fluorescens, Pseudomonas monteilii, Pseudomonas nitroreducens, Pseudomonas oleovorans, Pseudomonas putida, Pseudomonas stutzeri, Raoultella planticola, Rhodococcus hoagii, Rhodococcus erythropolis, Rhodococcus rhodochrous, Roseomonas mucosa, Rudanella lutea, Ruminococcus gauvreauii, Chania multitudinisentens, Shigella flexneri, Silanimonas lenta, Sphingomonas paucimobilis, Spirosoma linguale, Staphylococcus cohnii, Stenotrophomonas maltophilia, Stenotrophomonas rhizophila, Tatumella ptyseos, Vibrio fluvialis, Vibrio furnissii, Vibrio mimicus, Vibrio parahaemolyticus, Bacillus mycoides, Kluyvera ascorbata; source KEGG; VMH
L-Dopa => Carbon dioxide; type: 3-hydroxy-l-tyrosine carboxy-lyase; found in 1166 microbes, among them Achromobacter xylosoxidans, Acinetobacter baumannii, Acinetobacter pittii, Acinetobacter haemolyticus, Acinetobacter johnsonii, Acinetobacter radioresistens, Actinobacillus pleuropneumoniae, Aeromonas caviae, Aeromonas hydrophila, Aeromonas jandaei, Aeromonas media, Aeromonas veronii, Afipia birgiae, Aggregatibacter aphrophilus, Alcaligenes faecalis, Atopobium minutum, Atopobium parvulum, Lancefieldella rimae, Bacillus flexus, Bacillus megaterium, Bacillus nealsonii, Bifidobacterium boum, Bifidobacterium coryneforme, Bifidobacterium catenulatum, Bifidobacterium mongoliense, Bifidobacterium pseudolongum, Bifidobacterium ruminantium, Bifidobacterium scardovii, Bifidobacterium adolescentis, Bifidobacterium thermacidophilum, Bifidobacterium thermophilum, Bordetella hinzii, Brachybacterium paraconglomeratum, Bradyrhizobium elkanii, Bradyrhizobium japonicum, Brevundimonas bacteroides, Brevundimonas diminuta, Burkholderia cepacia, Cedecea davisae, Cellulosimicrobium cellulans, Citrobacter amalonaticus, Citrobacter freundii, Collinsella tanakaei, testosteroni, Corynebacterium ammoniagenes, Corynebacterium amycolatum, Corynebacterium aurimucosum, Corynebacterium durum, Corynebacterium striatum, Corynebacterium tuberculostearicum, Corynebacterium ulcerans, Corynebacterium ureicelerivorans, Cronobacter sakazakii, Curtobacterium flaccumfaciens, Delftia acidovorans, Dermacoccus nishinomiyaensis, Dietzia cinnamea, Dyadobacter beijingensis, Dyadobacter fermentans, Dysgonomonas gadei, Eikenella corrodens, Klebsiella aerogenes, Enterobacter asburiae, Enterobacter cloacae, Enterobacter hormaechei, Enterococcus cecorum, Escherichia albertii, Escherichia fergusonii, Atlantibacter hermannii, Gemella haemolysans, Gemella morbillorum, Gemella sanguinis, Gordonia rubripertincta, Gordonia terrae, Grimontia hollisae, Haemophilus haemolyticus, Haemophilus influenzae, Haemophilus parainfluenzae, Hafnia alvei, Klebsiella pneumoniae, Halococcus morrhuae, Kingella oralis, Klebsiella michiganensis, Lactobacillus amylolyticus, Leminorella grimontii, Leptotrichia buccalis, Methylobacterium mesophilicum, Methylobacterium populi, Methylobacterium radiotolerans, Methyloversatilis universalis, Microbacterium oleivorans, Microbacterium paraoxydans, Micromonospora aurantiaca, Morganella morganii, Mycobacterium avium, Mycolicibacterium fortuitum, Neisseria cinerea, Neisseria flavescens, Neisseria macacae, Neisseria mucosa, Neisseria subflava, Nevskia ramosa, Olsenella profusa, Olsenella uli, Paenibacillus alvei, Paenibacillus barengoltzii, Paenibacillus daejeonensis, Paenibacillus graminis, Paenibacillus lactis, Pantoea agglomerans, Plesiomonas shigelloides, Proteus mirabilis, Proteus penneri, Pseudomonas alcaliphila, Pseudomonas fluorescens, Pseudomonas monteilii, Pseudomonas nitroreducens, Pseudomonas oleovorans, Pseudomonas putida, Pseudomonas stutzeri, Raoultella planticola, Rhodococcus hoagii, Rhodococcus erythropolis, Rhodococcus rhodochrous, Roseomonas mucosa, Scardovia inopinata, Schlesneria paludicola, Chania multitudinisentens, Serratia liquefaciens, Serratia marcescens, Shigella dysenteriae, Shigella flexneri, Shigella sonnei, Silanimonas lenta, Solobacterium moorei, Sphingomonas paucimobilis, Staphylococcus intermedius, Stenotrophomonas maltophilia, Stenotrophomonas rhizophila, Streptococcus agalactiae, Streptococcus australis, Streptococcus constellatus, Streptococcus cristatus, Streptococcus dysgalactiae, Streptococcus gallolyticus, Streptococcus gordonii, Streptococcus infantis, Streptococcus intermedius, Streptococcus lutetiensis, Streptococcus mitis, Streptococcus mutans, Streptococcus oralis, Streptococcus parasanguinis; source VMH
Homovanillin => Hydrogen Ion; enzyme: aldehyde dehydrogenase 1 family, member A3; type: 3-methoxy-4-hydroxyphenylacetaldehyde:nad+ oxidoreductase; found in 1 microbe; source VMH
3-Methoxy-4-hydroxyphenylglycolaldehyde => Vanillylmandelic acid; enzyme: aldehyde dehydrogenase 1 family, member A3; type: 3-methoxy-4-hydroxyphenylglycolaldehyde:nad+ oxidoreductase; found in 1 microbe; source VMH
3-Methoxy-4-hydroxyphenylglycolaldehyde => Vanillylmandelic acid; enzyme: aldehyde dehydrogenase 1 family, member A3; type: 3-methoxy-4-hydroxyphenylglycolaldehyde:nadp+ oxidoreductase; found in 1 microbe; source VMH
3-Methoxytyramine => Homovanillin; enzyme: monoamine oxidase A; type: 3-methoxytyramine:oxygen oxidoreductase (deaminating); found in 1 microbe; source KEGG; VMH
Epinephrine => 3,4-Dihydroxymandelaldehyde; enzyme: monoamine oxidase A; type: 4-[ (1r)-1-hydroxy-2- (methylamino)ethyl]-1, 2-benzenediol:oxygen oxidoreductase (deaminating) (flavin-containing); found in 1 microbe; source VMH
Water => 3,4-Dihydroxymandelaldehyde; enzyme: monoamine oxidase A; type: 4-[ (1r)-2-amino-1-hydroxyethyl]-1, 2-benzenediol:oxygen oxidoreductase (deaminating) (flavin-containing); found in 1 microbe; source KEGG; VMH
Dopamine => 3,4-Dihydroxyphenylacetaldehyde; type: 4- (2-aminoethyl)-1, 2-benzenediol:oxygen oxidoreductase (deaminating) (flavin-containing); found in 1166 microbes, among them Achromobacter xylosoxidans, Pseudomonas nitroreducens; source KEGG; VMH
4-Hydroxyphenylacetaldehyde => p-Hydroxyphenylacetic acid; type: 4-hydroxyphenylacetaldehyde:nadp+ oxidoreductase; found in 1470 microbes, among them Clostridium difficile, Clostridioides difficile; source VMH